Relations of Homo sapiens SPINT3 in Comparative Toxicogenomics Database, through Pathway Commons

SPINT3 is affected by 2-palmitoylglycerol [PMID 37199045]; benzo[a]pyrene [PMID 22316170, 27901495]; paracetamol [PMID 29067470].